MNXR197576: 4-Hydroxy-L-proline:NAD+ oxidoreductase

Reaction: NADH + 4-oxo-L-proline + H(+) = trans-4-hydroxy-L-proline + NAD(+)
Mass and charge balanced.
Compounds:
- NADH (MNXM10; chebi:57945), C21H27N7O14P2, charge -2, SMILES NC(=O)C1=CN([C@@H]2O[C@H](COP(=O)([O-])OP(=O)([O-])OC[C@H]3O[C@@H](N4C=NC5=C4N=CN=C5N)[C@H](O)[C@@H]3O)[C@@H](O)[C@H]2O)C=CC1
- 4-oxo-L-proline (MNXM1370827; chebi:84813), C5H7NO3, charge 0, SMILES O=C1C[NH2+][C@H](C(=O)[O-])C1
- H(+) (MNXM1; mnx:PROTON), H, charge 1, SMILES [H+]
- trans-4-hydroxy-L-proline (MNXM736064; chebi:58375), C5H9NO3, charge 0, SMILES O=C([O-])[C@@H]1C[C@@H](O)C[NH2+]1
- NAD(+) (MNXM8; chebi:57540), C21H26N7O14P2, charge -1, SMILES NC(=O)C1=CC=C[N+]([C@@H]2O[C@H](COP(=O)([O-])OP(=O)([O-])OC[C@H]3O[C@@H](N4C=NC5=C4N=CN=C5N)[C@H](O)[C@@H]3O)[C@@H](O)[C@H]2O)=C1
EC numbers: 1.1.1.104 (4-oxoproline reductase)

The same reaction in each source database:
- ModelSEED rxn02355 (4-Hydroxy-L-proline:NAD+ oxidoreductase; 4-hydroxy-L-proline:NAD+ oxidoreductase; 4-oxoproline reductase; R03290; hydroxy-L-proline oxidase): NAD + trans-4-Hydroxy-L-proline = NADH + H+ + 4-Oxoproline
